Reaction: NADP+ + (R)-Pantoate <-> H+ + NADPH + 2-Dehydropantoate (SABIO-RK)

Escherichia coli: 2-dehydropantoate 2-reductase (EC 1.1.1.169), panE (P0A9J4). Source: Identification of Active Site Residues in E. coli Ketopantoate Reductase by Mutagenesis and Chemical Rescue (PMID 11123955).
  NADPH + 2-Dehydropantoate => NADP+ + (R)-Pantoate; rate law Michaelis-Menten; recombinant; pH 7.5, 25 °C; Km(2-Dehydropantoate) 0.00012 ± 8e-06 M, concentration(NADPH) 0.0002 M, Vmax 0.0002333 ± 6.667e-06 mol s^-1 g^-1, concentration(2-Dehydropantoate) 0 to 0.001 M
  2-Dehydropantoate + NADPH => (R)-Pantoate + NADP+
  NADPH + 2-Dehydropantoate => (R)-Pantoate + NADP+
  2-Dehydropantoate + NADPH => NADP+ + (R)-Pantoate
  NADPH + 2-Dehydropantoate => NADP+ + (R)-Pantoate
  NADPH + 2-Dehydropantoate => NADP+ + (R)-Pantoate; activated by Methylamine
  NADPH + 2-Dehydropantoate => (R)-Pantoate + NADP+; activated by Ethylamine
  2-Dehydropantoate + NADPH => NADP+ + (R)-Pantoate; activated by Propylamine
  NADPH + 2-Dehydropantoate => NADP+ + (R)-Pantoate; activated by 2-Aminopropane
  2-Dehydropantoate + NADPH => NADP+ + (R)-Pantoate; activated by Butylamine
  NADPH + 2-Dehydropantoate => (R)-Pantoate + NADP+; activated by Ethanolamine
  2-Dehydropantoate + NADPH => (R)-Pantoate + NADP+; activated by NH3
  2-Dehydropantoate + NADPH => NADP+ + (R)-Pantoate; activated by 2-Fluoroethylamine
  2-Dehydropantoate + NADPH => NADP+ + (R)-Pantoate; activated by Propargylamine
  2-Dehydropantoate + NADPH => (R)-Pantoate + NADP+; activated by beta-Aminopropionitrile
  NADPH + 2-Dehydropantoate => (R)-Pantoate + NADP+; activated by 2,2,2-Trifluoroethylamine
  2-Dehydropantoate + NADPH => (R)-Pantoate + NADP+; activated by Formate
  2-Dehydropantoate + NADPH => (R)-Pantoate + NADP+; activated by Acetate
Escherichia coli: 2-dehydropantoate 2-reductase (EC 1.1.1.169), panE (P0A9J4). Source: Substrate specificity and kinetic isotope effect analysis of the Eschericia coli ketopantoate reductase (PMID 14503879).
  NADPH + H+ + 2-Dehydropantoate => (R)-Pantoate + NADP+; rate law Michaelis-Menten; pH 7.5, 25 °C; concentration(NADPH) 0.0002 M, concentration(2-Dehydropantoate) 0.001 M, Vmax 0.0002333 ± 6.667e-06 mol s^-1 g^-1, Km(2-Dehydropantoate) 0.00012 ± 1e-05 M, Vmax/Km(2-Dehydropantoate) 1.95 l g^-1 s^-1
  NADPH + 2-Dehydropantoate + H+ => (R)-Pantoate + NADP+; rate law Michaelis-Menten; pH 7.5, 25 °C; concentration(2-Dehydropantoate) 0.001 M, Km(NADPH) 4e-06 ± 4e-07 M
Escherichia coli: 2-dehydropantoate 2-reductase (EC 1.1.1.169), panE (P0A9J4). Source: Crystal structure of Escherichia coli ketopantoate reductase in a ternary complex with NADP+ and pantoate bound: substrate recognition, conformational change, and cooperativity (PMID 17229734).
  H+ + 2-Dehydropantoate + NADPH => (R)-Pantoate + NADP+; rate law Michaelis-Menten; recombinant; pH 7.6, 25 °C; concentration(unknown compound) 1e-09 to 5e-09 M, concentration(2-Dehydropantoate) 0.0005 M, kcat 25 ± 2 s^-1, concentration(NADPH) 2e-06 to 0.0001 M, Km(NADPH) 7.3e-06 ± 5e-07 M
  NADPH + 2-Dehydropantoate + H+ => (R)-Pantoate + NADP+
  H+ + NADPH + 2-Dehydropantoate => NADP+ + (R)-Pantoate
  2-Dehydropantoate + NADPH + H+ => (R)-Pantoate + NADP+
  NADPH + H+ + 2-Dehydropantoate => (R)-Pantoate + NADP+
  H+ + 2-Dehydropantoate + NADPH => (R)-Pantoate + NADP+
  H+ + 2-Dehydropantoate + NADPH => NADP+ + (R)-Pantoate
  H+ + NADPH + 2-Dehydropantoate => NADP+ + (R)-Pantoate; rate law Michaelis-Menten; recombinant; pH 7.6, 25 °C; concentration(2-Dehydropantoate) 2e-05 to 0.001 M, concentration(NADPH) 5e-05 M, concentration(unknown compound) 1e-09 to 5e-09 M, Km(2-Dehydropantoate) 3e-05 ± 6e-06 M, kcat 25 ± 2 s^-1
  2-Dehydropantoate + NADPH + H+ => NADP+ + (R)-Pantoate
  H+ + NADPH + 2-Dehydropantoate => (R)-Pantoate + NADP+
Escherichia coli: ketol-acid reductoisomerase (EC 1.1.1.86), ilvC (P05793). Source: Probing the mechanism of the bifunctional enzyme ketol-acid reductoisomerase by site-directed mutagenesis of the active site (PMID 15654896).
  2-Dehydropantoate + H+ + NADPH => NADP+ + (R)-Pantoate; cofactor Mg2+; rate law Michaelis-Menten; recombinant; pH 8, 37 °C; Km(2-Dehydropantoate) 0.00017 ± 2e-05 M, kcat/Km(2-Dehydropantoate) 1104 ± 83 M^-1 s^-1, concentration(Mg2+) 0.01 M, kcat 0.194 ± 0.005 s^-1, concentration(NADPH) 0.00022 M, Vmax 3.267e-06 ± 8.333e-08 katal g^-1